A lipid-related gene of Saccharomyces cerevisiae S288c (LIPID MAPS Proteome Database).

EC Number: 6.2.1.1
Biophysicochemical Properties: Kinetic parameters: KM=8.8 mM for acetate {ECO:0000269 PubMed:8910545}; KM=1.3 mM for ATP {ECO:0000269 PubMed:8910545}; Vmax=0.34 umol/min/mg enzyme {ECO:0000269 PubMed:8910545};
Biophysicochemical Properties: Kinetic parameters: KM=8.8 mM for acetate ; KM=1.3 mM for ATP ; Vmax=0.34 umol/min/mg enzyme ;
Catalytic Activity: ATP + acetate + CoA = AMP + diphosphate + acetyl-CoA.
Function: Catalyzes the production of acetyl-CoA. Provides the acetyl-CoA source for histone acetylation in the nucleus. "Anaerobic" isozyme of acetyl-coenzyme A synthetase, which is required for growth on fermentable carbon sources such as glucose. May be involved in the PDH (pyruvate dehydrogenase complex) bypass
Function: Catalyzes the production of acetyl-CoA. Provides the acetyl-CoA source for histone acetylation in the nucleus. "Anaerobic" isozyme of acetyl-coenzyme A synthetase, which is required for growth on fermentable carbon sources such as glucose. May be involved in the PDH (pyruvate dehydrogenase complex) bypass. {ECO:0000269 PubMed:16857587, ECO:0000269 PubMed:8910545}.
Pathway: Carbohydrate metabolism; pyruvate metabolism.
Similarity: Belongs to the ATP-dependent AMP-binding enzyme family
Similarity: Belongs to the ATP-dependent AMP-binding enzyme family. {ECO:0000305}.
Subcellular Location: Cytoplasm. Nucleus. Note=Predominantly nuclear.
KEGG pathways: Biosynthesis of secondary metabolites; Carbon metabolism; Glycolysis / Gluconeogenesis; Metabolic pathways; Methane metabolism; Propanoate metabolism; Pyruvate metabolism
BioCyc pathways: acetate conversion to acetyl-CoA; ethanol degradation II; ethanol degradation IV
Reactome pathways: Biological oxidations; Ethanol oxidation; Metabolism; Phase 1 - Functionalization of compounds
GO function: AMP binding (IEA); ATP binding (IEA); acetate-CoA ligase activity (IDA); acid-ammonia (or amide) ligase activity (IDA)
GO process: acetyl-CoA biosynthetic process (IDA); acetyl-CoA biosynthetic process from acetate (IEA); histone acetylation (IMP); pyruvate metabolic process (IEA); replicative cell aging (IMP)
GO component: cytosol (IDA); nucleolus (IDA); nucleus (IDA)
Domains: AMP-binding enzyme C-terminal domain; AMP-binding, conserved site; AMP-dependent synthetase/ligase; Acetate-CoA ligase

Together, these records describe ACS2, acetate--CoA ligase ACS2 (Saccharomyces cerevisiae S288c).